PMID:19423665 Myc mouse
Organism: Mus musculus
Type: Gene Ontology causal activity model
Gene products: Myc

Activities:
1. activity of Myc [mutant phenotype: PMID 19423665]
   part of: NK T cell proliferation (occurs in thymocyte) [PMID 19423665]

2. activity of Myc [mutant phenotype: PMID 19423665]
   part of: NK T cell proliferation (occurs in liver) [PMID 19423665]

3. activity of Myc [mutant phenotype: PMID 19423665]
   part of: NK T cell proliferation (occurs in spleen) [PMID 19423665]